CTGF: innate immunity interactions
Curated in InnateDB. Organism: Homo sapiens.

- NME2 physically associates with CTGF promoter (physical association; CTGF DNA). chromatin immunoprecipitation assay, epithelial cell of lung, lung adenocarcinoma cell line, PMID 25249619